KIAA1958
Organism: Homo sapiens
Identifier: Q8N8K9
Protein name: Uncharacterized protein KIAA1958

Regulation collected from pathway and interaction resources:
AR (Androgen receptor) regulates transcription of KIAA1958 [HTRIdb; PMID 20610535]
TP73 (Tumor protein p73) regulates transcription of KIAA1958 [HTRIdb; PMID 21245298]
Binding partners, no direction known: GABARAPL2 [HuRI, IntAct; PMID 25416956, 31515488, 32296183]; LMO4 [HuRI, IntAct; PMID 25416956, 32296183]; SOCS3 [HuRI, IntAct; PMID 25416956, 32296183]; TCEA2 [HuRI, IntAct; PMID 25416956, 32296183]

Intercellular roles and location: intracellular